Activity in MCF-7 Estrogen-Sensitive Breast Cancer Cells of Capsicodendrin from Cinnamosma fragrans
Activity in MCF-7 Estrogen-Sensitive Breast Cancer Cells of Capsicodendrin from Cinnamosma fragrans. Ulyana Muñoz Acuña, et al. Anticancer Res. ;41(12):5935-5944. PMC8750382, F1

Capsicodendrin role in the NF-κB p65 pathway. (A) Structure of capsicodendrin isolated from Cinnamosma fragrans and (B) Proposed pathway for the transcription factor NF-κB p65 in MCF-7 estrogen-dependent cells.

Possible Homo sapiens genes, matched automatically to the figure's text: IKBKB, RELA, SYT1, GORASP1, WNK1, TNF, ICAM1, BCL2
